One subsystem of Curated model of A. baumannii ATCC 19606 (BioModels MODEL2406250008), a genome-scale metabolic model of Acinetobacter baumannii ATCC 19606 = CIP 70.34 = JCM 6841: 1 reaction and 2 genes.

1. (S)-3-Hydroxybutanoyl-CoA:NADP+ oxidoreductase, EC 1.1.1.157
   (S)-3-Hydroxybutanoyl-CoA + NADP+ ⇌ Acetoacetyl-CoA + NADPH + H+  (cytoplasm)
   Genes: PROKKA_03726 or PROKKA_03673

Subsystem: Benzoate degradation; rn00650 Butanoate metabolism; rn01100 Metabolic pathways; rn01120 Microbial metabolism in diverse environments; rn01200 Carbon metabolism